L-valine biosynthesis in Leptospira borgpetersenii serovar Hardjo-bovis (strain JB197)

Class: Amino-acid biosynthesis

Sub-pathway: L-valine from pyruvate
Step 2 of 4: Ketol-acid reductoisomerase (NADP(+)), gene ilvC (LBJ_2914), UniProt Q04P56, EC 1.1.1.86
  (2R)-2,3-dihydroxy-3-methylbutanoate + NADP(+) = (2S)-2-acetolactate + NADPH + H(+) [RHEA:22068]
  (2R,3R)-2,3-dihydroxy-3-methylpentanoate + NADP(+) = (S)-2-ethyl-2-hydroxy-3-oxobutanoate + NADPH + H(+) [RHEA:13493]
  Cofactors: Mg(2+)
  Evidence for the pathway: by sequence model
Step 3 of 4: Dihydroxy-acid dehydratase, gene ilvD (LBJ_2063), UniProt Q04RA5, EC 4.2.1.9
  (2R)-2,3-dihydroxy-3-methylbutanoate => 3-methyl-2-oxobutanoate + H2O [RHEA:24809]
  (2R,3R)-2,3-dihydroxy-3-methylpentanoate => (S)-3-methyl-2-oxopentanoate + H2O [RHEA:27694]
  Cofactors: [2Fe-2S] cluster, Mg(2+)
  Evidence for the pathway: by sequence model
